Pathway figure: Proposed model for the role of GAS6 in maintaining oral mucosal homeostasis
Paper: PMC5255577
Automatic matches of the figure's words to Homo sapiens gene names (unchecked): GAS6, NOX1, DUOX2, MYD88, TRG, FOXP3
